Sertad3 (MGI:MGI:2180697)
GO-CAM causal activity model. Organism: Mus musculus.

Annotated activities:
- Sertad3 acts causally upstream of or within positive regulation of DNA-templated transcription [direct assay: PMID 16098148]
- Sertad3 acts causally upstream of or within negative regulation of cell growth [sequence alignment: PMID 16098148]
- Sertad3 has protein binding; input Crebbp [physical interaction: PMID 16098148]
Other statements:
- Sertad3 (located in cytoplasm) [sequence alignment: PMID 16098148]
- Sertad3 (located in nucleus) [sequence alignment: PMID 16098148]